p-Dichlorobenzene (cpd04367) in ModelSEED biochemistry

formula C6H4Cl2, charge 0, mass 146.0; SMILES Clc1ccc(Cl)cc1; InChIKey OCJBOOLMMGQPQU-UHFFFAOYSA-N

Synonyms: 1,4-Dichlorobenzene; 1,4-dichlorobenzene; DCB; Dichloricide; Evola; PARA; PDB; PDCB

KEGG C07092; MetaCyc 14-DICHLOROBENZENE

Formed in:
- Chlorobenzene => Cl- + p-Dichlorobenzene (rxn04665)
- Chlorobenzene => p-Dichlorobenzene (rxn07170)
Consumed in:
- NADH + O2 + H+ + p-Dichlorobenzene => NAD + 3,6-Dichloro-cis-1,2-dihydroxycyclohexa-3,5-diene (rxn03729, EC 1.14.12.-)
- p-Dichlorobenzene => H+ + Trichlorobenzene A (rxn04664)